Fli1 (MGI:MGI:95554)
Organism: Mus musculus
Type: Gene Ontology causal activity model

Annotated activities:
- Fli1 has RNA polymerase II cis-regulatory region sequence-specific DNA binding; input Fli1 [PMID 17962413]
- Fli1 has RNA polymerase II cis-regulatory region sequence-specific DNA binding; input Tal1 [PMID 17962413]
- Fli1 has RNA polymerase II cis-regulatory region sequence-specific DNA binding; input Gata2 [PMID 17962413]
- Fli1 has chromatin binding [PMID 16757682]
- Fli1 acts causally upstream of or within megakaryocyte development [PMID 16757682]
- Fli1 acts causally upstream of or within blood circulation [PMID 10981960]
- Fli1 acts causally upstream of or within animal organ morphogenesis [PMID 10981960]
- Fli1 acts causally upstream of or within regulation of DNA-templated transcription [PMID 10981960]
- Fli1 has sequence-specific DNA binding [PMID 21867929]
Other statements:
- Fli1 (located in nucleus) [PMID 12527908]